EC 3.2.1.52: beta-N-acetylhexosaminidase (BRENDA) (part 4 of 23)
Reaction: hydrolysis of terminal non-reducing N-acetyl-D-hexosamine residues in N-acetyl-beta-D-hexosaminides

Substrates and products (continued):
- 4-methylumbelliferyl N-acetyl-beta-D-glucosamine + H2O -> 4-methylumbelliferone + N-acetyl-beta-D-glucosamine; Aggregatibacter actinomycetemcomitans [Manuel 2007]
- 4-methylumbelliferyl N-acetyl-beta-D-glucosamine + H2O -> 4-methylumbelliferone + N-acetylglucosamine; Coccidioides posadasii, Coccidioides posadasii Silveira, Penicillium oxalicum, Penicillium oxalicum CCF 3438 [Lunetta 2010, Ryslava 2011]
- 4-methylumbelliferyl N-acetyl-beta-D-glucosaminide + H2O -> 4-methylumbelliferol + N-acetylglucosamine; Oryctolagus cuniculus [Andersson 2006]
- 4-methylumbelliferyl N-acetyl-beta-D-glucosaminide + H2O -> 4-methylumbelliferone + N-acetyl-beta-D-glucosamine; Saccharolobus solfataricus, Ostrinia furnacalis, Homo sapiens [Ferrara 2014, Chen 2018, Shen 2018]
- 4-methylumbelliferyl N-acetyl-beta-D-glucosaminide + H2O -> N-acetyl-beta-D-glucosamine + 4-methylumbelliferone; Ostrinia furnacalis, Saccharolobus solfataricus [Liu 2011, Ferrara 2014]
- 4-methylumbelliferyl-2-acetamido-2-deoxy-beta-D-galactopyranoside + H2O -> 4-methylumbelliferol + N-acetyl-beta-D-galactosamine; Spodoptera frugiperda [Tomiya 2006]
- 4-methylumbelliferyl-2-acetamido-2-deoxy-beta-D-galactopyranoside + H2O -> 4-methylumbelliferone + 2-acetamido-2-deoxy-beta-D-galactopyranoside; Rattus norvegicus, Cupiennius salei, Homo sapiens, Trigonella foenum-graecum, Sclerotinia fructigena [Izumi 1983, Mommsen 1980, Potier 1979, Bouquelet 1978, Miller 1993, Verpoorte 1974, Reyes 1973]
- 4-methylumbelliferyl-2-acetamido-2-deoxy-beta-D-glucopyranoside + H2O -> 4-methylumbelliferol + N-acetyl-beta-D-glucosamine; Spodoptera frugiperda [Tomiya 2006]
- 4-methylumbelliferyl-2-acetamido-2-deoxy-beta-D-glucopyranoside + H2O -> 4-methylumbelliferone + 2-acetamido-2-deoxy-beta-D-glucopyranose; Arabidopsis thaliana [Strasser 2007]
- 4-methylumbelliferyl-2-acetamido-2-deoxy-beta-D-glucopyranoside + H2O -> 4-methylumbelliferone + 2-acetamido-2-deoxy-beta-D-glucopyranoside; Cupiennius salei, Homo sapiens, Trigonella foenum-graecum, Streptomyces sp., Vibrio furnissii, Penaeus japonicus, Bos taurus, Sus scrofa, Bacillus sp. (in: Bacteria), Sclerotinia fructigena, Candida albicans, Arabidopsis thaliana [Mommsen 1980, Kinoshita 1988, Dewji 1986, Kress 1982, Potier 1979, Bouquelet 1978, Mark 1998, Keyhani 1996, Ribeiro 1991, Prence 1996, Perez 1999b, Miller 1993, Koga 1996, Kitchen 1985, Devery 1984, Verpoorte 1974, Berkeley 1973, Reyes 1973, Verpoorte 1972, Stirling 1972, Jenkinson 1987, Strasser 2007]
- 4-methylumbelliferyl-2-acetamido-2-deoxy-beta-D-glucopyranoside + H2O -> 4-methylumbelliferone + 2-acetamido-2-deoxy-beta-D-glucopyranoside (Hex A, R178H, and Hex B); Homo sapiens [Perez 1999a]
- 4-methylumbelliferyl-2-acetamido-2-deoxy-beta-D-glucopyranoside + H2O -> ?; Homo sapiens [Tassi 2006]
- 4-methylumbelliferyl-2-acetamido-2-deoxy-beta-D-glucopyranoside 6-sulfate + H2O -> ?; Homo sapiens [Tassi 2006]
- 4-methylumbelliferyl-2-acetamido-2-deoxy-beta-D-glucopyranoside-6-sulfate + H2O -> 4-methylumbelliferone + 2-acetamido-2-deoxy-beta-D-glucopyranoside-6-sulfate; Homo sapiens [Ribeiro 1991, Prence 1996, Den Tandt 1991, Prence 1993]
- 4-methylumbelliferyl-2-acetamido-2-deoxy-beta-D-glucopyranoside-6-sulfate + H2O -> 4-methylumbelliferone + 2-acetamido-2-deoxy-beta-D-glucopyranoside-6-sulfate (Hex A, not hydrolyzed by R178H); Homo sapiens [Perez 1999a]
- 4-methylumbelliferyl-2-acetamido-2-deoxy-beta-D-glucopyranoside-6-sulfate + H2O -> 4-methylumbelliferone + 2-acetamido-2-deoxy-beta-D-glucopyranoside-6-sulfate (not hydrolyzed by Hex B); Homo sapiens [Perez 1999b]
- 4-methylumbelliferyl-6-sulfo-2-acetamido-2-deoxy-beta-D-glucopyranoside + H2O -> 4-methylumbelliferone + 6-sulfo-2-acetamido-2-deoxy-beta-D-glucopyranose; Arabidopsis thaliana [Strasser 2007]
- 4-methylumbelliferyl-6-sulfo-N-acetyl-beta-D-glucosaminide + H2O -> ?; Homo sapiens [Akeboshi 2007]
- 4-methylumbelliferyl-beta-D-glucosaminide + H2O -> 4-methylumbelliferol + beta-D-glucosamine; Trichomonas vaginalis [Sanon 2005]
- 4-methylumbelliferyl-beta-N-acetylglucosamine + H2O -> 4-methylumbelliferol + N-acetyl-D-glucosamine; Homo sapiens [Rountree 2009]
- 4-methylumbelliferyl-beta-N-acetylglucosamine + H2O -> 4-methylumbelliferone + beta-N-acetylglucosamine; Homo sapiens [Tropak 2007a]
- 4-methylumbelliferyl-beta-N-acetylglucosamine-6-sulfate + H2O -> 4-methylumbelliferol + N-acetyl-D-glucosamine-6-sulfate; Homo sapiens [Rountree 2009]
- 4-methylumbelliferyl-N,N',N''-triacetylchitotriose + H2O -> ? (higher activity against 4-methylumbelliferyl-N,N'-diacetylchitobiose (exo-chitinase activity) than 4-methylumbelliferyl-N,N',N''-triacetylchitotriose (endo-chitinase activity)); Cydia pomonella granulovirus [Daimon 2007]
- 4-methylumbelliferyl-N,N',N''-triacetylchitotriose + H2O -> ? (higher activity against 4-methylumbelliferyl-N,N'-diacetylchitobiose than 4-methylumbelliferyl-N,N',N''-triacetylchitotriose); Bombyx mori [Daimon 2006]
- 4-methylumbelliferyl-N,N'-diacetylchitobiose + H2O -> ? (higher activity against 4-methylumbelliferyl-N,N'-diacetylchitobiose (exo-chitinase activity) than 4-methylumbelliferyl-N,N',N''-triacetylchitotriose (endo-chitinase activity)); Cydia pomonella granulovirus [Daimon 2007]
- 4-methylumbelliferyl-N,N'-diacetylchitobiose + H2O -> ? (higher activity against 4-methylumbelliferyl-N,N'-diacetylchitobiose than 4-methylumbelliferyl-N,N',N''-triacetylchitotriose); Bombyx mori, Bombyx mori nucleopolyhedrovirus [Daimon 2006]
- 4-methylumbelliferyl-N-acetyl-beta-D-glucosamine + H2O -> 4-methylumbelliferone + N-acetyl-beta-D-glucosamine; Oryctolagus cuniculus [Andersson 2005]
- 4-methylumbelliferyl-N-acetyl-beta-D-glucosamine-6-sulfate + H2O -> 4-methylumbelliferone + N-acetyl-beta-D-glucosamine-6-sulfate; Oryctolagus cuniculus, Trichinella spiralis [Andersson 2005, Bruce 2006]
- 4-methylumbelliferyl-N-acetyl-beta-D-glucosaminide + H2O -> 4-methylumbelliferone + N-acetyl-beta-D-glucosamine; Gallus gallus, Rattus norvegicus, Homo sapiens [Moon 2002, Tancini 2000, Akeboshi 2007]
- 4-nitrophenyl 2-acetamido-2-deoxy-3-O-sulfo-beta-D-glucopyranoside + H2O -> 4-nitrophenol + 2-acetamido-2-deoxy-3-O-sulfo-beta-D-glucopyranose; Penicillium chrysogenum, Penicillium chrysogenum CCF1269 [Loft 2009]
- 4-nitrophenyl 2-acetamido-2-deoxy-4-O-sulfo-beta-D-glucopyranoside + H2O -> 4-nitrophenol + 2-acetamido-2-deoxy-4-O-sulfo-beta-D-glucopyranose; Penicillium oxalicum, Fusarium oxysporum, Talaromyces flavus, Talaromyces pittii, Talaromyces ohiensis, Pseudohamigera striata, Talaromyces ohiensis CCF2229, Fusarium oxysporum CCF377, Pseudohamigera striata CCF2232, Talaromyces pittii CCF2277 [Loft 2009]
- 4-nitrophenyl 2-acetamido-2-deoxy-4-O-sulfo-beta-D-glucopyranoside + H2O -> 4-nitrophenol + 2-acetamido-2-deoxy-4-O-sulfo-beta-D-glucopyranose (is a 9400fold poorer substrate as compared to p-nitrophenyl N-acetyl-beta-D-glucosaminide); Aspergillus oryzae [Loft 2009]
- 4-nitrophenyl 2-acetamido-2-deoxy-6-O-sulfo-beta-D-glucopyranoside + H2O -> 4-nitrophenol + 2-acetamido-2-deoxy-6-O-sulfo-beta-D-glucopyranose (poor substrate); Mizuhopecten yessoensis [Sakai 1993]
- 4-nitrophenyl 2-acetamido-2-deoxy-beta-D-galactopyranoside + H2O -> 2-acetamido-2-deoxy-beta-D-galactopyranose + 4-nitrophenol; Penicillium oxalicum, Penicillium oxalicum CCF 3438 [Ryslava 2011]
- 4-nitrophenyl 2-acetamido-2-deoxy-beta-D-galactopyranoside + H2O -> 4-nitrophenol + 2-acetamido-2-deoxy-beta-D-galactopyranose; Arabidopsis thaliana [Strasser 2007]
- 4-nitrophenyl 2-acetamido-2-deoxy-beta-D-galactosaminide + H2O -> 4-nitrophenol + 2-acetamido-2-deoxy-beta-D-galactosamine (140% activity compared to 4-nitrophenyl 2-acetamido-2-deoxy-beta-D-glucosaminide); Talaromyces flavus, Talaromyces flavus CCF2686 [Kulik 2015]
- 4-nitrophenyl 2-acetamido-2-deoxy-beta-D-glucopyranose + H2O -> 4-nitrophenol + 2-acetamido-2-deoxy-beta-D-glucopyranose; Palythoa caribaeorum [Souza 2008]
- 4-nitrophenyl 2-acetamido-2-deoxy-beta-D-glucopyranoside + H2O -> 2-acetamido-2-deoxy-beta-D-glucopyranose + 4-nitrophenol; Penicillium oxalicum, Penicillium oxalicum CCF 3438 [Ryslava 2011]
- 4-nitrophenyl 2-acetamido-2-deoxy-beta-D-glucopyranoside + H2O -> 4-nitrophenol + 2-acetamido-2-deoxy-beta-D-glucopyranose; Tritrichomonas suis, Canavalia ensiformis, Aspergillus versicolor, Aspergillus versicolor CCF 2491 [Edwards 1975, Li 1970, Bojarova 2019]
- 4-nitrophenyl 2-acetamido-2-deoxy-beta-D-glucosaminide + H2O -> 4-nitrophenol + 2-acetamido-2-deoxy-beta-D-glucosamine; Talaromyces flavus, Talaromyces flavus CCF2686 [Kulik 2015]
- 4-nitrophenyl 2-deoxy-2-difluoroacetamido-beta-D-galactopyranoside + H2O -> 4-nitrophenol + 2-deoxy-2-difluoroacetamido-beta-D-galactopyranose; Homo sapiens [Alteen 2016]
- 4-nitrophenyl 2-deoxy-2-fluoroacetamido-beta-D-galactopyranoside + H2O -> 4-nitrophenol + 2-deoxy-2-fluoroacetamido-beta-D-galactopyranose; Homo sapiens [Alteen 2016]
- 4-nitrophenyl 2-deoxy-2-trifluoroacetamido-beta-D-galactopyranoside + H2O -> 4-nitrophenol + 2-deoxy-2-trifluoroacetamido-beta-D-galactopyranose; Homo sapiens [Alteen 2016]
- 4-nitrophenyl 2-formamido-2-deoxy-beta-D-glucopyranoside + H2O -> 2-formamido-2-deoxy-beta-D-glucopyranose + 4-nitrophenol (about 12-14% of the activity with 4-nitrophenyl 2-acetamido-2-deoxy-beta-D-glucopyranoside); Penicillium oxalicum, Penicillium oxalicum CCF 3438 [Ryslava 2011]
- 4-nitrophenyl 2-glycolylamido-2-deoxy-beta-D-glucopyranoside + H2O -> 2-glycolylamido-2-deoxy-beta-D-glucopyranose + 4-nitrophenol (about 12-14% of the activity with 4-nitrophenyl 2-acetamido-2-deoxy-beta-D-glucopyranoside); Penicillium oxalicum [Ryslava 2011]
- 4-nitrophenyl 2-propionamido-2-deoxy-beta-D-glucopyranoside + H2O -> 2-propionamido-2-deoxy-beta-D-glucopyranose + 4-nitrophenol (about 12-14% of the activity with 4-nitrophenyl 2-acetamido-2-deoxy-beta-D-glucopyranoside); Penicillium oxalicum [Ryslava 2011]
- 4-nitrophenyl beta-D-galactopyranoside + H2O -> 4-nitrophenol + beta-D-galactopyranose (at 3.6% of the rate observed with p-nitrophenyl-beta-2-acetamido-2-deoxy-D-glucopyranoside); Prunus serotina [Poulton 1985]
- 4-nitrophenyl beta-D-galactopyranoside + H2O -> 4-nitrophenol + beta-D-galactopyranose (poor substrate); Mizuhopecten yessoensis [Sakai 1993]
- 4-nitrophenyl beta-D-galactose + H2O -> beta-D-galactose + 4-nitrophenol; Saccharolobus solfataricus [Ferrara 2014]
- 4-nitrophenyl beta-D-glucopyranoside + H2O -> 4-nitrophenol + D-glucopyranose; Cellulomonas fimi [Mayer 2006]
- 4-nitrophenyl beta-D-glucopyranoside + H2O -> beta-D-glucose + 4-nitrophenol; Saccharolobus solfataricus [Ferrara 2014]
- 4-nitrophenyl beta-N-acetyl-D-galactosaminide + UDP-N-acetyl-D-glucosamine + H2O => UDP-(4-O-N-acetyl-beta-D-galactosaminyl)-N-acetyl-alpha-D-glucosamine + 4-nitrophenol; Trichoderma harzianum [Nieder 2004]
- 4-nitrophenyl beta-N-acetyl-D-glucosaminide + H2O -> 4-methylumbelliferone + beta-N-acetyl-D-glucosamine; Spodoptera frugiperda [Tomiya 2006]
- 4-nitrophenyl beta-N-acetyl-D-glucosaminide + H2O -> 4-nitrophenol + N-acetyl-beta-D-glucosamine; Aspergillus flavus, Aspergillus oryzae, Aspergillus parasiticus, Aspergillus flavipes, Aspergillus tamarii, Cellulomonas fimi, Homo sapiens, Ostrinia furnacalis, Drosophila melanogaster, Saccharolobus solfataricus [Nieder 2004, Mayer 2006, Lemieux 2006, Olszewska 2009, Yang 2008, Kim 2009, Szajda 2008, Ferrara 2014]
- 4-nitrophenyl beta-N-acetyl-D-glucosaminide + H2O -> 4-nitrophenol + N-acetyl-D-glucosamine; Trichoderma harzianum [Nieder 2004]
- 4-nitrophenyl di-N-acetyl-beta-D-chitobiose + H2O -> 4-nitrophenol + N-acetylglucosamine (NagA initially hydrolyzes 4-nitrophenyl substrates to give GlcNAc); Thermotoga neapolitana, Thermotoga maritima MSB8, Thermotoga neapolitana KCCM 41025 [Choi 2009]
- 4-nitrophenyl N,N',N''-triacetylchitotrioside + H2O -> 4-nitrophenol + N,N',N''-triacetylchitotriose; Geobacillus stearothermophilus [Sakai 1994]
- 4-nitrophenyl N,N',N''-triacetylchitotrioside + H2O -> 4-nitrophenol + N,N',N''-triacetylchitotriose (poor substrate); Triticum aestivum [Barber 1989]
- 4-nitrophenyl N,N',N''-triacetylchitotrioside + H2O -> ?; Geobacillus stearothermophilus [Sakai 1994]
- 4-nitrophenyl N,N'-diacetylchitobioside + H2O -> 4-nitrophenol + N,N'-diacetylchitobiose; Geobacillus stearothermophilus [Sakai 1994]
- 4-nitrophenyl N,N'-diacetylchitobioside + H2O -> ?; Geobacillus stearothermophilus [Sakai 1994]
- 4-nitrophenyl N-acetyl-beta-D-galactosamine + H2O -> 4-nitrophenol + N-acetyl-beta-galactosamine; Lactococcus lactis, Lactococcus lactis IL1403 [Nguyen 2012]
- 4-nitrophenyl N-acetyl-beta-D-galactosamine + H2O -> 4-nitrophenol + N-acetylgalactosamine; Bombyx mori, Paenibacillus sp. TS12 [Kokuho 2010, Sumida 2009]
- 4-nitrophenyl N-acetyl-beta-D-galactosaminide + H2O -> 4-nitrophenol + N-acetyl-beta-D-galactosamine; Prunus serotina, Rattus norvegicus, Trichoderma harzianum, Cellulomonas fimi, Homo sapiens, Mus musculus, Aeromonas hydrophila, Aeromonas hydrophila SUWA-9, Ostrinia furnacalis, Akkermansia muciniphila, Akkermansia muciniphila DSM 22959, Stackebrandtia nassauensis, Stackebrandtia nassauensis DSM 44728 [Poulton 1985, Hall 1992, Nieder 2004, Mayer 2006, Lemieux 2006, Gutternigg 2009, Lan 2008, Yang 2008, Alteen 2016, Wang 2018, Wang 2019]
- 4-nitrophenyl N-acetyl-beta-D-galactosaminide + H2O -> 4-nitrophenol + N-acetyl-beta-D-galactosamine (17% activity compared to 4-nitrophenyl N-acetyl-beta-D-glucosaminide); Bacillus sp. CH11 [Kurakake 2018]
- 4-nitrophenyl N-acetyl-beta-D-galactosaminide + H2O -> 4-nitrophenol + N-acetyl-beta-D-galactosamine (42.7% activity compared to 4-nitrophenyl N-acetyl-beta-D-glucosaminide); Streptomyces alfalfae, Streptomyces alfalfae ACCC40021 [Lv 2019]
- 4-nitrophenyl N-acetyl-beta-D-galactosaminide + H2O -> N-acetyl-beta-D-galactosamine + 4-nitrophenol (53% of the activity with 4-nitrophenyl N-acetyl-beta-D-glucosaminide); Carica papaya [Chen 2011]
- 4-nitrophenyl N-acetyl-beta-D-glucosamine + H2O -> 4-nitrophenol + N-acetyl-beta-D-glucosamine; Homo sapiens, Aggregatibacter actinomycetemcomitans [Marciniak 2006, Manuel 2007]
- 4-nitrophenyl N-acetyl-beta-D-glucosamine + H2O -> 4-nitrophenol + N-acetyl-beta-glucosamine; Lactococcus lactis, Lactococcus lactis IL1403, Medicago truncatula [Nguyen 2012, Wang 2023]
- 4-nitrophenyl N-acetyl-beta-D-glucosamine + H2O -> 4-nitrophenol + N-acetylglucosamine; Bombyx mori [Kokuho 2010]
- 4-nitrophenyl N-acetyl-beta-D-glucosamine + H2O -> 4-nitrophenol + N-acetylglucosamine (CbsA initially hydrolyzes 4-nitrophenyl substrates to give GlcNAc); Thermotoga neapolitana, Thermotoga neapolitana KCCM 41025 [Choi 2009]
- 4-nitrophenyl N-acetyl-beta-D-glucosamine + H2O -> 4-nitrophenol + N-acetylglucosamine (NagA initially hydrolyzes 4-nitrophenyl substrates to give GlcNAc); Thermotoga maritima MSB8 [Choi 2009]
- 4-nitrophenyl N-acetyl-beta-D-glucosamine + H2O -> 4-nitrophenol + N-acetylglucosamine (preferred substrate); Paenibacillus sp. TS12 [Sumida 2009]
- 4-nitrophenyl N-acetyl-beta-D-glucosaminide + H2O -> 4-nitrophenol + N-acetyl-beta-D-glucosamine; Bos taurus, Capsicum annuum, Aspergillus versicolor, Aspergillus versicolor CCF 2491, Homo sapiens, Ostrinia furnacalis, Bacillus subtilis, Bacillus subtilis 168, Akkermansia muciniphila, Akkermansia muciniphila DSM 22959, uncultured Bacteroidetes bacterium, uncultured Actinomycetales bacterium, Palaemon carinicauda, Stackebrandtia nassauensis, Stackebrandtia nassauensis DSM 44728, Nilaparvata lugens [Gao 2001, Ghosh 2011, Bojarova 2019, Alteen 2016, Yang 2018, Dong 2019, Jiang 2019, Wang 2018, Jamek 2018, Sun 2018, Wang 2019, Zhang 2017, Tropak 2015]
- 4-nitrophenyl N-acetyl-beta-D-glucosaminide + H2O -> 4-nitrophenol + N-acetyl-beta-D-glucosamine (100% activity); Streptomyces alfalfae, Streptomyces alfalfae ACCC40021, Bacillus sp. CH11 [Lv 2019, Kurakake 2018]
- 4-nitrophenyl N-acetyl-beta-D-glucosaminide + H2O -> N-acetyl-beta-D-glucosamine + 4-nitrophenol; Carica papaya, Streptococcus pneumoniae, Saccharolobus solfataricus [Chen 2011, Jiang 2011, Ferrara 2014]
- 4-nitrophenyl N-acetyl-beta-D-glucosaminide 6-sulfate + H2O -> 4-nitrophenol + N-acetyl-beta-D-glucosamine 6-sulfate (13% activity compared to 4-nitrophenyl 2-acetamido-2-deoxy-beta-D-glucosaminide); Talaromyces flavus, Talaromyces flavus CCF2686 [Kulik 2015]
- 4-nitrophenyl N-acetyl-beta-D-glucosaminide 6-uronate + H2O -> 4-nitrophenol + N-acetyl-beta-D-glucosamine 6-uronate (8% activity compared to 4-nitrophenyl 2-acetamido-2-deoxy-beta-D-glucosaminide); Talaromyces flavus [Kulik 2015]

References:
[Izumi 1983] Izumi, T.; Suzuki, K. Neutral beta-N-acetylhexosaminidases of rat brain. Purification and enzymatic and immunological characterization (1983), J. Biol. Chem., 258, 6991-6999.
[Mommsen 1980] Mommsen, T.P. Chitinase and beta-N-acetylglucosaminidase from the digestive fluid of the spider, Cupiennius salei (1980), Biochim. Biophys. Acta, 612, 361-372.
[Barber 1989] Barber, M.S.; Ride, J.P. Purification and properties of a wheat leaf N-acetyl-beta-D-hexosaminidase (1989), Plant Sci., 60, 163-172.
[Kinoshita 1988] Kinoshita, K.; Taniguchi, N.; Makita, A.; Narita, M.; Oikawa, K. Purification and characterization of beta-N-acetylhexosaminidase I from human placenta (1988), J. Biochem., 104, 827-831.
[Dewji 1986] Dewji, N.N.; De-Keyser, D.R.; Stirling, J.L. Purification and characterization of beta-N-acetylhexosaminidase I2 from human liver (1986), Biochem. J., 234, 157-162.
[Poulton 1985] Poulton, J.E.; Thomas, M.A.; Ottwell, K.K.; McCormick, S.J. Partial purification and characterization of a beta-N-acetylhexosaminidase from black cherry (Prunus serotina Ehrh.) seeds (1985), Plant Sci., 42, 107-114.
[Kress 1982] Kress, B.C.; Hirani, S.; Freeze, H.H.; Little, L.; Miller, A.L. Mucolipidosis III beta-N-acetyl-D-hexosaminidase A. Purification and properties (1982), Biochem. J., 207, 421-428.
[Potier 1979] Potier, M.; Teitelbaum, J.; Melancon, S.B.; Dallaire, L. Purification and some properties of liver and brain beta-N-acetyl-hexosaminidase S (1979), Biochim. Biophys. Acta, 566, 80-87.
[Bouquelet 1978] Bouquelet, S.; Spik, G. Properties of four molecular forms of N-acetyl-beta-D-hexosaminidase isolated from germinating seeds of fenugreek (Trigonella foenum graecum) (1978), Eur. J. Biochem., 84, 551-559.
[Edwards 1975] Edwards, R.G.; Thomas, P.; Westwood, J.H. The purification and properties of a beta-N-acetylhexosaminidase from Trichomonas foetus (1975), Biochem. J., 151, 145-148.
[Li 1970] Li, S.C.; Li, Y.T. Studies on the glycosidases of jack bean meal, III. Crystallisation and properties of beta-N-acetylhexosaminidase (1970), J. Biol. Chem., 245, 5153-5160.
[Perez 1999a] Perez, L.F.; Ribeiro, H.M.; Casal, J.A.; Pinto, R.A.; Sa Miranda, M.C.; Tutor, J.C. Thermodynamic characterization of the mutated isoenzyme A of beta-N-acetylhexosaminidase in GM2-gangliosidosis B1 variant (1999), Clin. Chim. Acta, 285, 45-51.
[Mark 1998] Mark, B.L.; Wasney, G.A.; Salo, T.J.S.; Khan, A.M.; Cao, Z.; Robbins, P.W.; James, M.N.G.; Triggs-Raine, B.L. Structural and functional characterization of Streptomyces plicatus beta-N-acetylhexosaminidase by comparative molecular modeling and site-directed mutagenesis (1998), J. Biol. Chem., 273, 19618-19624.
[Keyhani 1996] Keyhani, N.O.; Roseman, S. The chitin catabolic cascade in the marine bacterium Vibrio furnissii: Molecular cloning, isolation, and characterization of a periplasmic beta-N-acetylhexosaminidase (1996), J. Biol. Chem., 271, 33425-33432.
[Hall 1992] Hall, J.C.; Kochins, J.G.; Perez, F.M. Purification and characterization of N-acetyl-beta-D-hexosaminidase in different anatomical regions of the adult rat epididymis (1992), Biochem. Int., 28, 613-620.
[Ribeiro 1991] Ribeiro, M.G.; Pinto, R.A.; Dos Santos, M.R.; Maia, M.; Sa Miranda, M.C. Biochemical characterization of beta-acetylhexosaminidase in different biological specimens from eleven patients with GM2-gangliosidosis B1 variant (1991), J. Inherit. Metab. Dis., 14, 715-720.
[Prence 1996] Prence, E.M.; Zalewski, I.; Natowicz, M.R. Unusual thermolability properties of beta-hexosaminidase: Studies of enzyme from cultured cells and clinical implications (1996), Am. J. Med. Genet., 65, 320-324.
[Perez 1999b] Perez, L.F.; Martinez, M.I.; Ribeiro, H.M.; Pinto, R.A.; Sa Miranda, M.C.; Tutor, J.C. Characterization of the isoenzyme profile of beta-N-acetylhexosaminidase in the urine of newborns (1999), Clin. Chem. Lab. Med., 37, 765-769.
[Miller 1993] Miller, A.L.; Norton, V.; Robertson, R.; Jenks, M.; Yeh, R.Y.; Wright, D. Light and heavy lysosomes: characterization of N-acetyl-beta-D-hexosaminidase isolatad from normal and I-cell disease lymphoblasts (1993), Glycobiology, 3, 313-318.
[Sakai 1993] Sakai, T.; Nakanishi, Y.; Kato, I. Purification and characterization of beta-N-acetyl-D-hexosaminidase from the mid-gut gland of scallop (Patinopecten yessoensis) (1993), Biosci. Biotechnol. Biochem., 57, 965-968.
[Sakai 1994] Sakai, K.; Narihara, M.; Kasama, Y.; Wakayama, M.; Moriguchi, M. Purification and characterization of thermostable beta-N-acetylhexosaminidase of Bacillus stearothermophilus CH-4 isolated from chitin-containing compost (1994), Appl. Environ. Microbiol., 60, 2911-2915.
[Koga 1996] Koga, D.; Hoshika, H.; Matsushita, M.; Tanaka, A.; Ide, A.; Kono, M. Purification and characterization of beta-N-acetylhexosaminidase from the liver of a prawn, Penaeus japonicus (1996), Biosci. Biotechnol. Biochem., 60, 194-199.
[Den Tandt 1991] Den Tandt, W.R.; Scharpe, S. Characteristics of hexosaminidase A in homogenates of white blood cells using methylumbelliferyl-N-acetyl-beta-D-glucosaminide-6-sulphate as substrate (1991), Clin. Chim. Acta, 199, 231-236.
[Prence 1993] Prence, E.M.; Natowicz, M.R.; Zalewski, I. Unusual thermolability properties of leukocyte beta-hexosaminidase: Implications in screening for carriers of Tay-Sachs disease (1993), Clin. Chem., 39, 1811-1814.
[Kitchen 1985] Kitchen, B.J.; Masters, C.J. Purification and properties of bovine mammary gland N-acetyl-beta-D-glucosaminidase (1985), Biochim. Biophys. Acta, 831, 125-132.
[Devery 1984] Devery, R.; Collins, P.; Johnson, A.; Watson, G. Purification of pig gastric-mucosal N-acetyl-beta-D-glucosaminidase (1984), Biochem. Soc. Trans., 12, 460.
[Verpoorte 1974] Verpoorte, J.A. Isolation and characterization of the major beta-N-acetyl-D-glucosaminidase from human plasma (1974), Biochemistry, 13, 793-799.
[Berkeley 1973] Berkeley, R.C.W.; Brewer, S.J.; Ortiz, J.M.; Gillespie, J.B. An exo-beta-N-acetylglucosaminidase from Bacillus subtilis B. Characterization (1973), Biochim. Biophys. Acta, 309, 157-168.
[Reyes 1973] Reyes, F.; Byrde, R.J. Partial purification and properties of a beta-N-acetylglucosaminidase from the fungus Sclerotina fructigena (1973), Biochem. J., 131, 381-388.
[Verpoorte 1972] Verpoorte, J.A. Purification of two beta-N-acetyl-D-glucosaminidases from beef spleen (1972), J. Biol. Chem., 247, 4787-4793.
[Stirling 1972] Stirling, J.L. Separation and characterization of N-acetyl-beta-glucosaminidases A and P from maternal serum (1972), Biochim. Biophys. Acta, 271, 154-162.
[Jenkinson 1987] Jenkinson, H.F.; Shepherd, M.G. A mutant of Candida albicans deficient in beta-N-acetylglucosaminidase (chitobiase) (1987), J. Gen. Microbiol., 133, 2097-2106.
[Moon 2002] Moon, J.K.; Han, B.K.; Jo, D.H. Purification and characterization of a N-acetyl-beta-D-hexosaminidase from broiler serum (2002), Adv. Chitin Sci., 6, 271-272.
[Tancini 2000] Tancini, B.; Emiliani, C.; Mencarelli, S.; Cavalieri, C.; Stirling, J.L.; Orlacchio, A. Evidence for the regulation of beta-N-acetylhexosaminidase expression during pregnancy in the rat (2000), Biochim. Biophys. Acta, 1475, 184-190.
[Sanon 2005] Sanon, A.; Tournaire-Arellano, C.; El Hage, S.Y.; Bories, C.; Caujolle, R.; Loiseau, P.M. N-acetyl-beta-D-hexosaminidase from Trichomonas vaginalis: substrate specificity and activity of inhibitors (2005), Biomed. Pharmacother., 59, 245-248.
[Nieder 2004] Nieder, V.; Kutzer, M.; Kren, V.; Gallego, R.G.; Kamerling, J.P.; Elling, L. Screening and characterization of beta-N-acetylhexosaminidases for the synthesis of nucleotide-activated disaccharides (2004), Enzyme Microb. Technol., 34, 407-414.
[Mayer 2006] Mayer, C.; Vocadlo, D.J.; Mah, M.; Rupitz, K.; Stoll, D.; Warren, R.A.; Withers, S.G. Characterization of a beta-N-acetylhexosaminidase and a beta-N-acetylglucosaminidase/beta-glucosidase from Cellulomonas fimi (2006), FEBS J., 273, 2929-2941.
[Andersson 2005] Andersson, S.V.; Sjoegren, E.C.; Magnusson, C.; Gierow, J.P. Sequencing, expression, and enzymatic characterization of beta-hexosaminidase in rabbit lacrimal gland and primary cultured acinar cells (2005), Glycobiology, 15, 211-220.
[Tomiya 2006] Tomiya, N.; Narang, S.; Park, J.; Abdul-Rahman, B.; Choi, O.; Singh, S.; Hiratake, J.; Sakata, S.; Betenbaugh, M.J.; Palter, K.B.; Lee, Y.C. Purification, characterization, and cloning of a spodoptera frugiperda SF9 beta-N-acetylhexosaminidase that hydrolyzes terminal N-acetylglucosamine on N-glycan core (2006), J. Biol. Chem., 281, 19545-19560.
[Lemieux 2006] Lemieux, M.J.; Mark, B.L.; Cherney, M.M.; Withers, S.G.; Mahuran, D.J.; James, M.N. Crystallographic Structure of Human beta-Hexosaminidase A: Interpretation of Tay-Sachs Mutations and Loss of G(M2) Ganglioside Hydrolysis (2006), J. Mol. Biol., 359, 913-929.
[Bruce 2006] Bruce, A.F.; Gounaris, K. Characterisation of a secreted N-acetyl-beta-hexosaminidase from Trichinella spiralis (2006), Mol. Biochem. Parasitol., 145, 84-93.
[Akeboshi 2007] Akeboshi, H.; Chiba, Y.; Kasahara, Y.; Takashiba, M.; Takaoka, Y.; Ohsawa, M.; Tajima, Y.; Kawashima, I.; Tsuji, D.; Itoh, K.; Sakuraba, H.; Jigami, Y. Production of recombinant beta-hexosaminidase A, a potential enzyme for replacement therapy for Tay-Sachs and Sandhoff diseases, in the methylotrophic yeast Ogataea minuta (2007), Appl. Environ. Microbiol., 73, 4805-4812.
[Daimon 2007] Daimon, T.; Katsuma, S.; Kang, W.K.; Shimada, T. Functional characterization of chitinase from Cydia pomonella granulovirus (2007), Arch. Virol., 152, 1655-1664.
[Daimon 2006] Daimon, T.; Katsuma, S.; Kang, W.; Shimada, T. Comparative studies of Bombyx mori nucleopolyhedrovirus chitinase and its host ortholog, BmChi-h (2006), Biochem. Biophys. Res. Commun., 345, 825-833.
[Tropak 2007a] Tropak, M.B.; Blanchard, J.E.; Withers, S.G.; Brown, E.D.; Mahuran, D. High-throughput screening for human lysosomal beta-N-acetyl hexosaminidase inhibitors acting as pharmacological chaperones (2007), Chem. Biol., 14, 153-164.
[Tassi 2006] Tassi, C.; Angelini, A.; Beccari, T.; Capodicasa, E. Fluorimetric determination of activity and isoenzyme composition of N-acetyl-beta-D-hexosaminidase in seminal plasma of fertile men and infertile patients with secretory azoospermia (2006), Clin. Chem. Lab. Med., 44, 843-847.
[Marciniak 2006] Marciniak, J.; Zalewska, A.; Popko, J.; Zwierz, K. Optimization of an enzymatic method for the determination of lysosomal N-acetyl-beta-D-hexosaminidase and beta-glucuronidase in synovial fluid (2006), Clin. Chem. Lab. Med., 44, 933-937.
[Andersson 2006] Andersson, S.V.; Edman, M.C.; Bekmezian, A.; Holmberg, J.; Mircheff, A.K.; Gierow, J.P. Characterization of beta-hexosaminidase secretion in rabbit lacrimal gland (2006), Exp. Eye Res., 83, 1081-1088.
[Manuel 2007] Manuel, S.G.; Ragunath, C.; Sait, H.B.; Izano, E.A.; Kaplan, J.B.; Ramasubbu, N. Role of active-site residues of dispersin B, a biofilm-releasing beta-hexosaminidase from a periodontal pathogen, in substrate hydrolysis (2007), FEBS J., 274, 5987-5999.
[Strasser 2007] Strasser, R.; Bondili, J.S.; Schoberer, J.; Svoboda, B.; Liebminger, E.; Gloessl, J.; Altmann, F.; Steinkellner, H.; Mach, L. Enzymatic properties and subcellular localization of Arabidopsis beta-N-acetylhexosaminidases (2007), Plant Physiol., 145, 5-16.
[Souza 2008] Souza, D.S.; Grossi-de-Sa, M.F.; Silva, L.P.; Franco, O.L.; Gomes-Junior, J.E.; Oliveira, G.R.; Rocha, T.L.; Magalhaes, C.P.; Marra, B.M.; Grossi-de-Sa, M.; Romano, E.; de Sa, C.M.; Kombrink, E.; Jimenez, A.V.; Abreu, L.R. Identification of a novel beta-N-acetylhexosaminidase (Pcb-NAHA1) from marine Zoanthid Palythoa caribaeorum (Cnidaria, Anthozoa, Zoanthidea) (2008), Protein Expr. Purif., 58, 61-69.
[Gutternigg 2009] Gutternigg, M.; Rendic, D.; Voglauer, R.; Iskratsch, T.; Wilson, I.B. Mammalian cells contain a second nucleocytoplasmic hexosaminidase (2009), Biochem. J., 419, 83-90.
[Lan 2008] Lan, X.; Zhang, X.; Kodaira, R.; Zhou, Z.; Shimosaka, M. Gene cloning, expression, and characterization of a second beta-N-acetylglucosaminidase from the chitinolytic bacterium Aeromonas hydrophila strain SUWA-9 (2008), Biosci. Biotechnol. Biochem., 72, 492-498.
[Loft 2009] Loft, K.J.; Bojarova, P.; Slamova, K.; Kren, V.; Williams, S.J. Synthesis of sulfated glucosaminides for profiling substrate specificities of sulfatases and fungal beta-N-acetylhexosaminidases (2009), ChemBioChem, 10, 565-576.
[Rountree 2009] Rountree, J.S.; Butters, T.D.; Wormald, M.R.; Boomkamp, S.D.; Dwek, R.A.; Asano, N.; Ikeda, K.; Evinson, E.L.; Nash, R.J.; Fleet, G.W. Design, synthesis, and biological evaluation of enantiomeric beta-N-acetylhexosaminidase inhibitors LABNAc and DABNAc as potential agents against Tay-Sachs and Sandhoff disease (2009), ChemMedChem, 4, 378-392.
[Olszewska 2009] Olszewska, E.; Borzym-Kluczyk, M.; Rzewnicki, I.; Rutkowska, J.; Knas, M.; Rogowski, M.; Waniewska, E.; Wielgosz, R. Hexosaminidase as a new potential marker for larynx cancer (2009), Clin. Biochem., 42, 1187-1189.
[Yang 2008] Yang, Q.; Liu, T.; Liu, F.; Qu, M.; Qian, X. A novel beta-N-acetyl-D-hexosaminidase from the insect Ostrinia furnacalis (Guenee) (2008), FEBS J., 275, 5690-5702.
[Kim 2009] Kim, Y.K.; Kim, K.R.; Kang, D.G.; Jang, S.Y.; Kim, Y.H.; Cha, H.J. Suppression of beta-N-acetylglucosaminidase in the N-glycosylation pathway for complex glycoprotein formation in Drosophila S2 cells (2009), Glycobiology, 19, 301-308.
[Szajda 2008] Szajda, S.D.; Snarska, J.; Jankowska, A.; Puchalski, Z.; Zwierz, K. Isoenzymes A and B of N-acetyl-beta-D-hexosaminidase in serum and urine of patients with pancreatic cancer (2008), Hepatogastroenterology, 55, 695-698.
[Gao 2001] Gao, Y.; Wells, L.; Comer, F.I.; Parker, G.J.; Hart, G.W. Dynamic O-glycosylation of nuclear and cytosolic proteins: cloning and characterization of a neutral, cytosolic beta-N-acetylglucosaminidase from human brain (2001), J. Biol. Chem., 276, 9838-9845.
[Kokuho 2010] Kokuho, T.; Yasukochi, Y.; Watanabe, S.; Inumaru, S. Molecular cloning and expression profile analysis of a novel beta-D-N-acetylhexosaminidase of domestic silkworm (Bombyx mori) (2010), Genes Cells, 15, 525-536.
[Choi 2009] Choi, K.H.; Seo, J.Y.; Park, K.M.; Park, C.S.; Cha, J. Characterization of glycosyl hydrolase family 3 beta-N-acetylglucosaminidases from Thermotoga maritima and Thermotoga neapolitana (2009), J. Biosci. Bioeng., 108, 455-459.
[Sumida 2009] Sumida, T.; Ishii, R.; Yanagisawa, T.; Yokoyama, S.; Ito, M. Molecular cloning and crystal structural analysis of a novel beta-N-acetylhexosaminidase from Paenibacillus sp. TS12 capable of degrading glycosphingolipids (2009), J. Mol. Biol., 392, 87-99.
[Lunetta 2010] Lunetta, J.M.; Johnson, S.M.; Pappagianis, D. Molecular cloning, characterization and expression analysis of two beta-N-acetylhexosaminidase homologs of Coccidioides posadasii (2010), Med. Mycol., 48, 744-756.
[Ryslava 2011] Ryslava, H.; Kalendova, A.; Doubnerova, V.; Skocdopol, P.; Kumar, V.; Kukacka, Z.; Pompach, P.; Vanek, O.; Slamova, K.; Bojarova, P.; Kulik, N.; Ettrich, R.; Kren, V.; Bezouska, K. Enzymatic characterization and molecular modeling of an evolutionarily interesting fungal beta-N-acetylhexosaminidase (2011), FEBS J., 278, 2469-2484.
[Chen 2011] Chen, L.; Chung, Y.; Chang, Y.; Chang, C. Characterisation of a ?-N-acetylhexosaminidase from a commercial papaya latex preparation (2011), Food Chem., 124, 1404-1410.
[Liu 2011] Liu, T.; Zhang, H.; Liu, F.; Wu, Q.; Shen, X.; Yang, Q. Structural determinants of an insect beta-N-Acetyl-D-hexosaminidase specialized as a chitinolytic enzyme (2011), J. Biol. Chem., 286, 4049-4058.
[Jiang 2011] Jiang, Y.L.; Yu, W.L.; Zhang, J.W.; Frolet, C.; Di Guilmi, A.M.; Zhou, C.Z.; Vernet, T.; Chen, Y. Structural basis for the substrate specificity of a novel {beta}-N-acetyl-hexosaminidase StrH from Streptococcus pneumoniae R6 (2011), J. Biol. Chem., 286, 43004-43012.
[Ghosh 2011] Ghosh, S.; Meli, V.S.; Kumar, A.; Thakur, A.; Chakraborty, N.; Chakraborty, S.; Datta, A. The N-glycan processing enzymes alpha-mannosidase and beta-D-N-acetylhexosaminidase are involved in ripening-associated softening in the non-climacteric fruits of capsicum (2011), J. Exp. Bot., 62, 571-582.
[Ferrara 2014] Ferrara, M.C.; Cobucci-Ponzano, B.; Carpentieri, A.; Henrissat, B.; Rossi, M.; Amoresano, A.; Moracci, M. The identification and molecular characterization of the first archaeal bifunctional exo-beta-glucosidase/N-acetyl-beta-glucosaminidase demonstrate that family GH116 is made of three functionally distinct subfamilies (2014), Biochim. Biophys. Acta, 1840, 367-377.
[Nguyen 2012] Nguyen, H.A.; Nguyen, T.H.; K?en, V.; Eijsink, V.G.; Haltrich, D.; Peterbauer, C.K. Heterologous expression and characterization of an N-acetyl-beta-D-hexosaminidase from Lactococcus lactis ssp. lactis IL1403 (2012), J. Agric. Food Chem., 60, 3275-3281.
[Bojarova 2019] Bojarova, P.; Kulik, N.; Slamova, K.; Hubalek, M.; Kotik, M.; Cvacka, J.; Pelantova, H.; Kren, V. Selective beta-N-acetylhexosaminidase from Aspergillus versicolor-a tool for producing bioactive carbohydrates (2019), Appl. Microbiol. Biotechnol., 103, 1737-1753 .
[Alteen 2016] Alteen, M.G.; Oehler, V.; Nemcovicova, I.; Wilson, I.B.; Vocadlo, D.J.; Gloster, T.M. Mechanism of human nucleocytoplasmic hexosaminidase D (2016), Biochemistry, 55, 2735-2747 .
[Chen 2018] Chen, W.; Shen, S.; Dong, L.; Zhang, J.; Yang, Q. Selective inhibition of beta-N-acetylhexosaminidases by thioglycosyl-naphthalimide hybrid molecules (2018), Bioorg. Med. Chem., 26, 394-400 .
[Yang 2018] Yang, H.; Liu, T.; Qi, H.; Huang, Z.; Hao, Z.; Ying, J.; Yang, Q.; Qian, X. Design and synthesis of thiazolylhydrazone derivatives as inhibitors of chitinolytic N-acetyl-beta-D-hexosaminidase (2018), Bioorg. Med. Chem., 26, 5420-5426 .
[Dong 2019] Dong, L.; Shen, S.; Chen, W.; Lu, H.; Xu, D.; Jin, S.; Yang, Q.; Zhang, J. Glycosyl triazoles as novel insect beta-N-acetylhexosaminidase OfHex1 inhibitors Design, synthesis, molecular docking and MD simulations (2019), Bioorg. Med. Chem., 27, 2315-2322 .
[Jiang 2019] Jiang, S.; Jiang, H.; Zhou, Y.; Jiang, S.; Zhang, G. High-level expression of beta-N-acetylglucosaminidase BsNagZ in Pichia pastoris to obtain GlcNAc (2019), Bioprocess Biosyst. Eng., 42, 611-619 .
[Kulik 2015] Kulik, N.; Slamova, K.; Ettrich, R.; Kren, V. Computational study of beta-N-acetylhexosaminidase from Talaromyces flavus, a glycosidase with high substrate flexibility (2015), BMC Bioinformatics, 16, 28 .
[Wang 2018] Wang, M.; Zhang, X.Y.; Guo, R.R.; Cai, Z.P.; Hu, X.C.; Chen, H.; Wei, S.; Voglmeir, J.; Liu, L. Cloning, purification and biochemical characterization of two beta-N-acetylhexosaminidases from the mucin-degrading gut bacterium Akkermansia muciniphila (2018), Carbohydr. Res., 457, 1-7 .
[Jamek 2018] Jamek, S.B.; Muschiol, J.; Holck, J.; Zeuner, B.; Busk, P.K.; Mikkelsen, J.D.; Meyer, A.S. Loop protein engineering for improved transglycosylation activity of a beta-N-acetylhexosaminidase (2018), ChemBioChem, 19, 1858-1865 .
[Sun 2018] Sun, Y.; Zhang, J.; Xiang, J. Molecular characterization and function of beta-N-acetylglucosaminidase from ridgetail white prawn Exopalaemon carinicauda (2018), Gene, 648, 12-20 .
[Wang 2019] Wang, M.; Zheng, F.; Wang, T.; Lyu, Y.M.; Alteen, M.G.; Cai, Z.P.; Cui, Z.L.; Liu, L.; Voglmeir, J. Characterization of Stackebrandtia nassauensis GH 20 beta-hexosaminidase, a versatile biocatalyst for chitobiose degradation (2019), Int. J. Mol. Sci., 20, 1243 .
[Zhang 2017] Zhang, Y.; Ji, J.; Zhao, X.; Jin, R.; Li, J.; Wan, H. Expression, purification and enzymatic properties of a beta-N-acetylhexosaminidase from brown planthopper, Nilaparvata lugens (2017), J. Asia Pac. Entomol., 20, 1340-1343 .
[Lv 2019] Lv, C.; Gu, T.; Xu, K.; Gu, J.; Li, L.; Liu, X.; Zhang, A.; Gao, S.; Li, W.; Zhao, G. Biochemical characterization of a beta-N-acetylhexosaminidase from Streptomyces alfalfae and its application in the production of N-acetyl-D-glucosamine (2019), J. Biosci. Bioeng., 128, 135-141 .
[Shen 2018] Shen, S.; Chen, W.; Dong, L.; Yang, Q.; Lu, H.; Zhang, J. Design and synthesis of naphthalimide group-bearing thioglycosides as novel beta-N-acetylhexosaminidases inhibitors (2018), J. Enzyme Inhib. Med. Chem., 33, 445-452 .
[Kurakake 2018] Kurakake, M.; Amai, Y.; Konishi, M.; Ikehira, K. Characteristics of an beta-N-acetylhexosaminidase from Bacillus sp. CH11, including its transglycosylation activity (2018), J. Food Sci., 83, 1208-1214 .
[Tropak 2015] Tropak, M.B.; Zhang, J.; Yonekawa, S.; Rigat, B.A.; Aulakh, V.S.; Smith, M.R.; Hwang, H.J.; Ciufolini, M.A.; Mahuran, D.J. Pyrimethamine derivatives insight into binding mechanism and improved enhancement of mutant beta-N-acetylhexosaminidase activity (2015), J. Med. Chem., 58, 4483-4493 .
[Wang 2023] Wang, Y.H.; Liu, W.; Cheng, J.; Li, R.J.; Wen, J.; Mysore, K.S.; Xie, Z.P.; Reinhardt, D.; Staehelin, C. An extracellular beta-N-acetylhexosaminidase of Medicago truncatula hydrolyzes chitooligosaccharides and is involved in arbuscular mycorrhizal symbiosis but not required for nodulation (2023), New Phytol., 239, 1954-1973.